CMK2 (SGD:S000005376)
Organism: Saccharomyces cerevisiae S288C
Type: Gene Ontology causal activity model

Annotated activities:
- CMK2 has calcium/calmodulin-dependent protein kinase activity; input CMK2 [direct assay: PMID 2061341]
- CMK2 acts in protein phosphorylation [direct assay: PMID 2061341]
- CMK2 has protein kinase activity [high throughput direct assay: PMID 16319894]
Other statements:
- CMK2 (located in cytoplasm) [high throughput direct assay: PMID 14562095]